Curated chemical-gene interactions, Comparative Toxicogenomics Database (part 1 of 2)
Organism: Rattus norvegicus

The compound results in increased expression of mRNA:
- Abca5, Abhd2, Abi2, Abr, Acvr2b, Adam23, Adarb2, Adcy1, Adcy9, Ago1, Ago2, Agps, Akap11, Alg10, Amer1, Anapc1, Appl1, Arel1, Arfgef3, Arhgap35, Arhgap5, Arl5b, Asb1, Ate1, Atf2, Atf6, Atp2b4, Atp8a1, Atp8a2, Atrnl1, Avl9, B3galt1, B3galt6, Bace1, Bach2, Bag4, Bend4, Bicd1, Birc6, Bmpr1a, Bmpr2, Braf, Brinp2, C17h5orf24, Cacna1e, Cadm2, Camk4, Castor2, Cbfa2t3, Cbl, Cbx6, Ccser2, Cdk5r1, Cds2, Cdyl2, Cers6, Chn2, Chrm3, Chrna7, Chrnb2, Chst15, Clcn3, Clcn4, Clcn5, Clic4, Clvs2, Cmtm4, Cnot1, Cnot6l, Coa5, Col25a1, Cpd, Cpeb2, Cpeb3, Cpeb4, Creb1, Crim1, Crk, Csrnp3, Dcbld2, Dchs1, Dck, Dennd5b, Derl2, Dgke, Dgkh, Dgki, Dip2a, Disc1, Dlg2, Dmxl1, Dnaaf9, Dnajc18, Dnajc5, Dnal1, Dnmt3a, Dock3, Dock4, Dok6, Dpf3, Dpp10, Dync1h1, Dzank1, Elavl2, Elfn2, Elp1, Enah, Epg5, Epm2aip1, Eps15, Erbb4, Etnk1, Exoc8, Extl3, Fam135b, Fam8a1, Fat3, Faxc, Fbxo41, Fem1b, Fgd4, Fgf14, Fhip2a, Flrt1, Flrt2, Fndc3a, Fndc3b, Fnip2, Frmpd4, Frrs1l, Fryl, Fsd1l, Fstl5, Fut9, Fzd3, G3bp2, Gabrb1, Gabrb2, Gabrb3, Gabrg1, Gabrg2, Gadd45b, Gapvd1, Gas7, Gfod1, Gfpt1, Glce, Gnaq, Gpr139, Gpr26 (PMID 29097150)
- Gpr63, Gprin3, Grik3, Grin2b, Grin3a, Grm3, Grm5, Grm7, Gucy1a2, Hcfc1, Hdac4, Hectd4, Hecw1, Hecw2, Hif1an, Hipk2, Hipk3, Hmbox1, Hs6st2, Hs6st3, Hspg2, Htr1a, Htr1b, Ids, Igsf9b, Il6st, Ino80d, Ipp, Ireb2, Irgq, Irs1, Itga4, Itgav, Itgb8, Jade1, Jmy, Kbtbd11, Kcnh7, Kcnj10, Kcnj3, Kcnk10, Kcnq2, Kcnq3, Kcns2, Kctd12, Kctd20, Kctd7, Kdm5c, Kiaa1549, Klf12, Klf8, Klhl11, Klhl24, Klhl28, Klhl9, Kras, Ksr2, Larp4b, Lgr4, Lifr, Lin7c, Lmbr1, Lmbrd2, Lonrf2, Lpgat1, Lrig2, Lrp1, Lrp1b, Lrp6, Lrrc58, Lrrc8b, Lrrtm2, Lsm11, Ltn1, Lyst, Mafg, Man1a2, Map3k9, Mapk1, Marchf6, Mdm4, Mecp2, Med12l, Med13, Mef2a, Megf9, Mfap3, Mfap3l, Mfhas1, Mfsd8, Mga, Mgat3, Mgat4a, Mgat5, Mib1, Miga1, Mindy2, Mlxip, Mmd, Mmgt1, Mmp16, Mmp17, Mob1b, Msl1, Mtcl2, Mtpn, Mturn, Myo5a, N4bp2, Nav1, Ncam2, Ncan, Nceh1, Ncoa7, Nebl, Neurl1b, Nf1, Nipa1, Nkrf, Nlgn3, Nr2c2, Nrxn1, Nrxn3, Nsd1, Nynrin, Otud4, Pak3, Pals2, Pamr1, Pank3, Panx1, Paqr8, Paqr9, Pbx1, Pcdh1, Pcdh10, Pcdh11x, Pcdh17, Pcdh19, Pcdh7, Pcdh9, Pcdha2, Pcdha4, Pcgf3, Pcnx1, Pcnx4, Pcyox1, Pde10a, Pde4d, Pdp2 (PMID 29097150)
- Pdpk1, Pdpr, Pgap1, Phc3, Phip, Phlpp2, Pias1, Pip4k2b, Plcl1, Plcxd2, Plekhm3, Plppr1, Plxna4, Plxnc1, Pnma2, Ppm1h, Ppm1l, Ppp1r9a, Prdm11, Prkaa2, Prkacb, Prkar2a, Prkca, Prmt8, Prr36, Psd3, Psen1, Ptbp3, Pten, Pygo1, Rab11fip2, Rab14, Rab30, Rab3c, Rabgap1l, Ralgapb, Ranbp6, Rap2a, Rbfox2, Rc3h1, Rfx3, Rgs17, Rictor, Rimoc1, Rmnd5a, Rnf152, Rnf169, Ro60, Rtl6, S100pbp, Samd12, Samd8, Scai, Sec23a, Sec24a, Selenoi, Selenot, Sema3a, Sema6a, Sesn3, Sestd1, Sgip1, Sh3pxd2a, Sh3pxd2b, Shc3, Sidt2, Skil, Slc15a2, Slc16a7, Slc1a2, Slc30a3, Slc30a7, Slc35a3, Slc35e1, Slc35e2b, Slc36a4, Slc38a1, Slc4a7, Slc6a5, Slc7a14, Slc8a1, Slc9a7, Slco5a1, Slitrk1, Slitrk2, Slitrk4, Smcr8, Snrk, Snx13, Snx30, Socs4, Sox6, Spcs3, Spin1, Spock2, Spred1, Srgap1, Ss18l1, Ssh2, Sstr1, St6gal2, St8sia3, St8sia4, Stam2, Stox2, Strn, Stum, Stxbp5l, Sv2c, Syngr1, Tacr1, Tanc2, Taok1, Tbc1d24, Tbc1d30, Tcp11l1, Tenm4, Tet1, Tlcd4, Tm9sf3, Tmed8, Tmem151b, Tmem170b, Tmem178b, Tmem245, Tmem47, Tmod2, Tmtc1, Tmx3, Tnks, Tnpo1, Tspyl5, Ttbk2, Ttc33, Ttc9, Tub, Tug1, Tulp4, Ube2j1, Ube3c, Ubr1, Ubr3, Ubxn7, Uhmk1, Uhmk1l1, Unc5c, Unc5d, Uprt, Usp31, Usp45 (PMID 29097150)
- Usp9x, Vcpip1, Vps13a, Vstm2a, Vwf, Wasf3, Wdfy3, Wnk3, Xiap, Xkr4, Xpr1, Xrn1, Yipf6, Zbtb10, Zbtb26, Zbtb37, Zbtb38, Zbtb41, Zcchc14, Zdhhc21, Zfp148, Zfp319, Zfp451, Zfp597, Zfp704, LOC102546572, Zim1, Zswim6, Zyg11b (PMID 29097150)
- Ada, Adipoq, Agr2, Akr1b15, Aldoa, Aldoart2, Anxa1, Anxa2, Anxa2-ps1, Anxa3, Anxa4, Anxa8, Arhgdib, Arpc1b, Arpc3, Arpc5, Atp10d, Avpi1, B2m, B3gnt3, B3gnt7, Bace2, Bak1, Bdh1, Birc3, Bspry, Capg, Capn12, Casp1, Casp7, Cblc, Cd47, Cd59b, Cdh1, Cebpg, Chpt1, Chst4, Cib1, Clca1, Cln6, Cmas, Cndp2, Coro1b, Crb3, Cs, Ctse, Ctsl, Cxadr, Cxadrl1, Cyba, Ddah1, Dennd2d, Dsc2, Dsp, Ebpl, Ecm1, Eef2k, Elmo3, Emb, Enpp3, Epcam, Epn3, Eps8l3, Fam3d, Fgf13, Foxe1, Fuca2, Fxyd5, Gabrp, Gipc1, Glrx, Gna15, Gng12, Golm1, Gpr149, Htatip2, Htra4, Igfbp2, Il1rn, Ifi27l2a, Isg15, Isg20, Isoc1, Itgb6, Kcnk6, Kcnt2, Krt7, Krt79, Lgals3, Lgals3bp, Lgals5, Lpo, Lrat, Ly6e, Mall, Mapk13, Mgst3, Mlph, Mrps6, Ms4a8, Mtus1, Muc1, Mvp, Mx2, Ncf4, Nmi, Noxo1, Npdc1, Oasl2, Olfm4, Ostf1, Padi1, Padi4, Papss1, Parp9, Pc, Pcsk1, Pctp, Pdcd6ip, Perp, Pgd, Pla2g4c, Plac8, Plpp2, Pnp, Ppl, Ppp6r1, Prom2, Prss30, Psmb10, Psmb9, Ptpn18, Pygl, Rab25, Rab3d, Rarres1, Rbp2, Rhbdl2, Ripk3, Rnpep, RPT4, RT1-A2, RT1-CE1, RT1-CE12, RT1-CE16, RT1-CE2, RT1-CE3, RT1-CE4, RT1-Cl, RT1-M6-2 (PMID 17557909)
- RT1-S3, Runx1, S100a10, Saraf, Sat1, Scin, Serpina1, Serpinb11, Serpinb5, Sftpd, Sh3yl1, Skap2, Slamf9, Slc16a3, Slc16a6, Slc44a4, Slc5a3, Slc6a14, Slfn3, Smox, Smpd3, Smpdl3a, Sod2, Spint1, Spp1, Ssr1, Susd3, Syk, Tagln2, Tbxas1, Tcp11, Timp1, Tjp3, Tlr2, Tmc4, Tmem63c, Tmsb10, Tmsb4x, Tnfrsf1b, Tpd52, Tprg1, Trim25, Trpv6, Twf1, Uba7, Ube2l6, Ugt1a8, Upp1, Zbp1, Zdhhc18, Zfp384 (PMID 17557909)
- Acot8, Acsl4, Adcyap1, Akr7a3, Aqp9, Bloc1s6, Bsg, Cacybp, Cand1, Cct5, Cdk2ap1, Cdo1, Copb1, Cyp3a9, Dusp1, Dynll1, Ech1, Eef1a1, Eif4a2, Ezr, Gip, Glo1, Gnai2, Gtpbp1, Hmgn1, Hsd17b10, Hsd17b4, Hsp90ab1, Igfbp7, Impdh2, Inmt, Insig2, Isyna1, Itga6, Kgd4, Kpnb1, Lect2, Map2k1, Mbnl2, Mgst1, Myl12a, Naa10, Nadsyn1, Ndrg1, Ndufab1, Nedd4, Nek9, Net1, Nfkbia, Nipsnap3a, Nhp2, Npm1, Nr6a1, Pabpc1, Paip2, Pdcd5, Pfn2, Prdx4, Prkar1a, Prpf8, Psme2, Rack1, Rgs12, Rgs3, Rheb, Rpl27a, Rpl4, Rpl5, Rpl7a, S1pr2, Sac3d1, Sec13, Serbp1, Slc25a3, Slc40a1, Sult1c2a, Sv2b, Syn1, Tirap, Tmem59, Tuba1b, Tubb3, Txn1, Ugt2b, Csde1, Yme1l1, Ywhah, Ywhaq (PMID 17108234)
- Aatf, Acsl5, Aifm1, Apoe, Arf2, Arf4, Asah1, Asns, Atf4, Atp5mc1, Bop1, C2, Calr, Ccnd1, Cct3, Cct4, Cdc25a, Cdk4, Ckmt1, Cycs, Dhcr7, Dlat, Dnajc3, Eif2s2, Eif4a1, Eif4e, Eif5, Fads1, Fasn, Fdft1, Fen1, Fos, G6pd, Gadd45g, Gja1, Glrx3, Gspt1, Hadha, Hmgb2, Hnrnpab, Hsp90aa1, Hspa4, Hspa5, Hspa8, Hspe1, Id1, Idi1, Ilf3, Irf7, Jun, Krt19, Lmna, Manf, Map2k2, Mip, Msmo1, Mvd, Nedd8, Nme1, Odc1, Pak1, Phb1, Phb2, Phgdh, Ppm1g, Psma4, Psma5, Psmb5, Pycard, Rabggtb, Ran, Serpinh1, Slc25a4, Slc25a5, Sqle, Ssr4, Stat3, Tcp1, Timm23, Tk1, Tubb5, Txn1, Txnrd1, Vars2, Vegfa, Xpnpep1 (PMID 16174780)
- Actg2, Adm, Adrb2, Anxa5, Apobec1, Btg2, Ccl11, Cd24, Cd44, Cd74, Ceacam4, Col1a2, Col5a2, Ctsb, Ctsh, Ctsk, Ctss, Des, Dmbt1, Eif2ak2, Fcgr2a, Fn1, FN1B, Gda, Glul, Gsk3b, RT1-DMb, Hsd11b1, Hspb1, Inpp5d, Kap, Krt18, Litaf, Ltbp1, Ltbp2, Mmp7, Oprl1, P2ry6, Padi2, Pcp4, Pcsk6, Pigr, Pitpna, Pnoc, Ptpro, RT1-Da, Rt1-ec2, S100a4, Spon1, Sprr1a, St6gal1, Tf, TMSB, Tpm1, Tspan8 (PMID 12655037)
- Acadm, Acta2, Ahnak, Ak4, Akr1c14, Asic2, Atp1b3, Cavin3, Ceacam1, Ckb, Cnn1, Col5a1, Crispld2, Cuzd1, Egr1, Eno1, Gadd45a, Gas6, Ghr, Got1, Gsto1, Hsd11b2, Hsd3b2, Igf1, Il4r, Klf4, Ldha, Lpar1, Ly6i, Ndrg2, Ntrk2, Nudt4, Pfkp, Pgk1, Pkm, Plod2, Prkce, Prnp, Prss35, Ptgis, Ptpn1, Rassf2, S100g, Scgb1c1, Serpinb9, Sgk1, Slc2a1, Tagln, Tpi1, Tpm2, Trpc4, Twist2, Vldlr (PMID 12075121)
- Adra1d, Alcam, Aldh1a2, Aqp8, Bcat1, C1qb, Ccr2, Ccr5, Cd37, Cd55, Cfh, Cfi, Cited4, Cklf, Cldn7, Clec10a, Coro1a, Dhrs9, Ehhadh, Lbp, Fcgr2b, Fcnb, Folr1, Gpr88, Lyn, Lyz2, Mpeg1, Muc4, Mx1, Nherf1, Oxt, Oxtr, Pcsk2, Prelp, Prom1, Ptprc, Reg3b, Reg3g, S100a6, Scarb2, Slc26a4, Slc28a2, Slco4a1, Slfn4, Slpi, Tgm2, Tnfaip6, UGT1A7, Xdh (PMID 15834898)
- Abcg1, Aif1, Ass1, Bhlhe41, Ccn4, Cd14, Cd53, Cd68, Cebpb, Cfb, CLCA4A, Coq10b, Ctla2a, Cxcl14, Cybb, Dio2, Enc1, Epas1, Fuca1, Gal, Gpnmb, Hyou1, Igsf6, Inhbb, Lss, Mtcl1, Myc, Nmur2, Nolc1, Nomo1, Pim3, Plk2, Ppp1r3c, Prkcb, Prom1, Prss22, Psmb8, Rgs19, Socs3, Sphk1, Srxn1, Trpc6, Tspan1, Zfp36 (PMID 17351261)
- Aqp3, Bhlhe40, Cdk1, Cfp, Cyth2, Egln3, Fabp5, Fbln5, Fdps, Gale, Gch1, Gjb2, Gpx1, Gpx2, Gsr, Il18, Itga1, Kcnk1, Krt10, Krt14, Krt5, Krt8, Lgals9, Neurl3, Lipf, Lypd3, Mapkapk3, Mif, Mmp14, Mycn, Nupr1, Pkib, Prdx1, Rab11a, Rbpms, Sdc1, Slc16a8, Slc2a4, Tacstd2, Wfdc18 (PMID 15576828)
- Aars1, Arpc1a, Atad3a, Aven, Cct2, Ciapin1, Cox5a, Crnkl1, Csnk2a1, Ddx39a, Dstn, Eef1g, Eif3g, Elob, Eprs1, G0s2, Hsph1, Ndufa1, Ndufs5, Ndufv2, Pdcd2, Psmb1, Psmc5, Psmd2, Sap18, Sf1, Sf3b3, Sfpq, Smn1, Smndc1, Tomm20, Tubb2b, Ube2f, Ube2l3, Usp1 (PMID 24096037)
- Adrb3, Apoa5, Sh2b2, Camk2n2, Cxcl6, Gjb5, Gnao1, Gpx6, Hcrt, Hpd, Hspb1, Kcnk3, Mdh2, Mras, Neurod1, Oprd1, Pdlim3, PED, Prph2, Rasgrf1, Scamp1, Tff3, Tnp2, Vax2, Zmat3 (PMID 15212814)
- Actg1, Apoa4, Cd81, Cdk2ap2, Cyp2b2, Cyp2c7, Gnmt, Gpld1, Gstm2, C5, Nrbf2, Pomp, Ttr (PMID 12082028)
- A1bg, Amigo3, Avpr1a, Cyp2c12, Cyp2c6, Fkbp4, G6pc3, Gdi1, Klf7, Prdx3, Sult2a1, Sult2a6 (PMID 15953391)
- Chchd2, Ctsc, Cyp4a1, Hmbs, Hsf1, Lrp2, Psme1, Rb1, Srd5a1, Tp53, Ugt2b15 (PMID 16940010)
- Atp5f1b, Cct7, Cd24, Cnot4, Eif1, Hnrnpu, Hspd1, Krt13, Tubb4b (PMID 19400957)
- Abcc9, Adgrl3, Hao2, Hmgcs2, Rasd1, S100a8, S100a9 (PMID 15901920)
- AKR7A5, Ephx1, Gsta3, Hmox1, Nqo1, Orm1, Pcna (PMID 16926038)
- C3, Gapdh, Pgr (PMID 10822019)
- mt-Co1, mt-Co2, mt-Co3 (PMID 12857939)
- Hoxb13, Sox2, Sox9 (PMID 30387366)
- Esr2, Ncoa1 (PMID 16183386)
- Mt1a, Vdr (PMID 20186393)
- Abcb4 (PMID 27765674)
- Abcc3 (PMID 16105132)
- Ahr (PMID 23135549)
- Casp3 (PMID 19815060)
- Cyp19a1 (PMID 28522409)
- Entpd2 (PMID 10945241)
- Grn (PMID 11137762)
- Igf1r (PMID 23261820)
- Igfbp1 (PMID 15795090)
- Il1b (PMID 25051504)
- Ldlr (PMID 12963437)
- Lhcgr (PMID 24632129)
- Nr0b2 (PMID 16487557)
- Tgfb1 (PMID 10837011)

The compound results in decreased expression of mRNA:
- A2m, Aasdh, Abca8, Abcc5, Abhd14a, Abi2, Adam33, Adamts9, Adgrl1, Adgrl4, Ahctf1, Akap8, Alb, Aldh3a2, Aldh7a1, Aox1, Apln, Arhgef25, Arhgef40, Arl3, Armcx2, Asic1, Atf5, Aurkc, Bex3, Bgn, Bptf, C10h1orf35, Ca2, Ca4, Camk2n1, Ca11, Cars2, Cbarp, Cbx3, Ccdc68, Ccdc80, Cd248, Cd93, Cdkn1b, Cdkn1c, Cenpc, Cldn5, Cldn9, Clk1, Clmp, Cntn3, Col18a1, Col3a1, Col7a1, Colec12, Cpxm1, Cryab, Crym, Cspg4, Cst3, Cstpp1, Ctnnbip1, Cul7, Cxcl12, Cygb, Cyp26b1, Dcakd, Dchs1, Dcn, Ddah2, Dek, Dlk1, Dpt, Dst, Dzip1, Ebf1, Echdc2, Eci1, Ecm2, Ecrg4, Efemp1, Efs, Eif4a2, Elp5, Emp3, Enkd1, Epb41l3, Ets1, Eva1b, Evl, Fat1, Fkbp3, Fkbp7, Gas6, Gdf1, Gkap1, Gmppb, Gng13, Gpc1, Gprasp2, Gpx8, Gsta4, Gsta5, H19, Haus7, Hddc3, Heph, Hirip3, Hmgn2, Hnrnpa3, Hnrnpdl, Hnrnph1, Hoxa9, Htatsf1, Id4, Idh2, Ifitm1, Ifitm3, Ifitm3-ps1, Ift27, Ift57, Iftap, Igsf10, Il11ra1, Il13ra2, Il27, Ilkap, Impdh2, Inmt, Itm2a, Itm2a-ps1, Itpr1, Jag1, Kazald1, Kcnh2, Kcnma1, Kdr, Khdrbs1, Kif19, Kitlg, Kiz, Klk1c10, Lama2, Ldhb, Lgals1, Limk2, Loxl1, Lpl, Lsp1, Ltbp3, Ltbp4, Lysmd2, Mageb18, Matn2 (PMID 17557909)
- Matr3, Meis2, Mllt6, Mmp2, Mpdz, Mrpl48, Msln, Mxra8, Myh10, Mylk, Nae1, Nasp, Ndn, Ndufaf6, Nedd4, Nexn, Nfix, Nid2, Nipsnap1, Nme4, Nmral1, Nolc1, Notch1, Nsg1, Nsmce4a, Nt5dc2, Osr2, P3h3, F2rl2, Pbld1, Pcbp4, Pcdh7, Pdgfra, Pdgfrb, Pdlim3, Penk, Pfn2, Phb2, Phgdh, Piezo2, Pim3, Plpp3, Pmp22, Pnpla2, Podxl, Poglut2, Ppp1r12a, Ppp1r14a, Prh1, Prmt1, Prrx2, Prss23, Ptbp2, Ptgr3, Ptgs1, Ptpn21, Pyroxd2, Radil, Ramp3, Rarres2, Rbm38, Rbm5, Rcn2, Rdx, RGD1560225, Rogdi, Rpl15, Rpl23, Rpl26, Rpl36al-ps5, Rpl4, Rpl5, Rpl5-ps4, Rpl7, Rpl7l3, Rpl7-ps31, Rpl9, Rpl9-ps18, Rpl9-ps26, Rps15, Rps15a, Rps17, Rps19, Rps3a, Rps3a-ps4, Rps8, Rps8-ps9, Ruvbl1, Sat2, Scnn1b, Sdc2, Sec11a, Serpinf1, Serpinh1, Sirt3, Sirt5, Siva1, Slc16a11, Slc22a17, Slc25a4, Slc6a8, Smg6, Snai1, Sned1, Snhg11, Snn, Sod3, Son, Sostdc1, Sparc, Speg, Spmip8, Spock2, Srgn, St7l, Sub1, Syne1, Taf1d, Tbx3, Tcea2, Tceal9, Tcf4, Tcf4-ps1, Tekt3, Tfpi, Thbd, Timm21, Tm4sf19, Tmem150a, Tmem204, Tmem35a, Tmsb15b2, Tnk2, Tnnc1, Trio, Tspan2, Tspan3, Vhl, Vkorc1, Vom2r-ps138, Wnk1, Ydjc, Zbtb20, Zdhhc22, Zfp462, Zfp422, Znhit6 (PMID 17557909)
- Abcf1, Acads, Ak9, Anapc16, Arpc3, Asb4, Bpgm, Brd7, Btf3-ps1, Cabcoco1, Calml4, Catip, Cc2d1b, Cfap263, Ccdc12, Ccdc30, Cdh3, Cep83, Cetn2, Cfap126, Cfap251, Cfap52, Cfap70, Chmp4bl1, Cirbp, Clasrp, Cldn2, Clic6, Cntrl, Col9a3, Coq7, Cox6b2, Crtc2, Csde1, Ctnnbl1, Ddx27, Dnah12, Dnah6, Dnai3, Dnai4, Dnajb13, Dnajc8, Drc1, Dtx3, Dync2i1, Emc2, Enkur, Ezr, F5, Fam107a, Fhad1, Gnl2, Golga4, Gtf2f1, Hdgfl2, Hsd11b1, Igfbp2, Iqub, Isca2, Kcne2, Kl, Krt8, Lamtor4, Lamtor5, Liat1, Lrrc34, Lrrc46, Lrrc47, Mark3, Minar2, Mlf1, Mrpl54, Mrps25, Myl12b, Myl6, Naxd, Nes, Nob1, Nol7, P2rx6, Pde9a, Pdrg1, Ppie, Ppp1r36, Prp2l1, Prpf19, Psip1, Psmc2, Psmd12, Ptms, Pym1, Raly, Rbbp6, Rbm19, Rpf2, Rsph10b, Rufy1, Sart1, Scfd1, Serpinb1a, Sft2d1, Sh3bp5, Slc4a1ap, Snw1, Spag6l, Spef1, Stmn2, Sugp1, Swi5, Tbce, Tceal3, Tcerg1, Tchp, Tekt1, Timm44, Tjp3, Tpd52l2, Ttc21a, Ttc27, Ubb, Upf3a, Upf3b, Urod, Wdr55, Yrdc, Zfp428 (PMID 29097150)
- Abcb11, Acaa2, Acsl1, Acsl5, Afp, Ahsg, Akr1b15, Apoc4, Art3, Atp1a1, Atp6v0d1, C1r, C1s, C4b, C9, Calr, Carhsp1, Cd53, Cdh1, Chka, Crip2, Csnk2b, Cyb5r3, Cyp2c23, Cyp2d4, Cyp3a2, Cyp4f4, Cyp51, Cyp8b1, Dbi, Dhcr24, Dhrs3, Dhx15, Dr1, Epha7, Exosc8, Faah, Fads2, Fbln5, Fdps, Fga, Fpgs, G6pd, Gcgr, Gch1, Gchfr, Gss, Gstp3, Hpn, Idh1, Igfbp4, Il12rb2, Irak1, Itm2b, Khk, Klf2, Lonp2, Lrp1, Maea, Mat1a, Mcfd2, Mpzl1, Myh7, Ncaph2, Niban2, Nkx1-2, Nnmt, Nr1h4, Nr3c1, Nsdhl, Nupr1, Otc, P4hb, Pard3, Pc, Pcgf6, Pdia3, Pdia6, Pdk2, Peds1, Plscr1, Pou2f1, Ppara, Ptgfr, Rdh7, Rnase4, Scd, Sdc4, Sephs2, Serf2, Serpinf2, Slc19a1, Slc22a1, Slc22a7, Slc2a2, Slc38a3, Smpd1, Spin2b, Spink1, Spint2, Sqstm1, Srebf1, Stard10, Tat, Tf, Tmbim6, Tmem176a, Tmem176b, Tmem205, Tmem53, Tsc22d1, Tst, Ybx1, Zfand5, Zfp410 (PMID 17108234)
- Aldh1a1, Aldoc, Arg2, Ass1, Ccnd2, Cdk4, Col1a1, Csrp2, Cyp17a1, Egr1, Fdxr, Fshr, Fst, Gata4, Gdf10, Grb14, Gsta1, Gsta3, Gstm2, Gucy1a1, Hmgcs2, Hsd17b1, Hsd3b2, Hspd1, Hspe1, Id1, Id2, Id3, Igfbp3, Inha, Lgr4, Map3k1, Masp1, Mgp, Msh2, Nfib, Nfyc, Nr0b1, Pacs1, Pebp1, Prkar2b, Prlr, Prpsap1, Psma4, Ptprd, Rabggtb, Scaf8, Sod1, Spp1, Sult1a1, Svs5, Top2a, Vamp5 (PMID 12655037)
- Aard, Abcb1a, Abcb1b, Amh, Aqp5, Asgr2, Atp1a2, Atp2b1, Atp2b2, Atp2b3, Aurkb, Bmp2, Cacna1d, Cdh2, Cyp11a1, Ddc, Fbn2, Fdx1, Gap43, Gnrhr, Gprasp1, Gstm1, Hmgb2, Inhba, Insl3, Kcnd3, Lhcgr, Lrp2, Lum, Maged2, Map2k6, Mt1a, Nat8f5, Nnat, Nr5a2, Pafah1b3, Plp1, Ppp2r2b, Prps2, Ptn, Rbp1, Rims1, Scn3a, Scn7a, Slc1a3, Smc3, Star, Stmn1, Tnni2 (PMID 15834898)
- Aass, Agtr1a, Apoe, Bckdha, Calcrl, Cbx7, Cdh11, Cdkn2c, Cited2, Cpxm2, Dtwd1, Ech1, Epha4, Gabrp, Gtf2i, Gulo, Hps1, Il15, Lepr, Lsamp, Mamdc2, Mxi1, Nfia, Nr1d2, Pfkm, Pla2g5, Ptprr, Rbm24, Rgs2, Rgs7bp, Rora, Rrad, Slc15a2, Slc29a1, Slc31a2, Them5, Tle1, Tmem164, Tnfaip8, Txnip, Vcam1, Vof16 (PMID 17351261)
- Aatk, Add3, Aebp1, Atrn, Bclaf1, Bhlhe41, Cabin1, Cald1, Cd8a, Cnn3, Cp, Gfra2, Gpam, Gpc3, Gstm3, Hnrnpa1, Igf2, Lre3, Nucleolin, Nr2f1, Opn1mw, Pam, Pja2, Rabep1, Ralbp1, RT1-S3, Serping1, Smc1a, Sparcl1, Tbc1d2b, Thy1, Tnxa-ps1, Unc45b (PMID 15576828)
- Acadm, Ca2, Cdc37, Celf2, Cstb, Cyp21a1, Cyp27a1, Cyp2d4, Cyp4b1, Cyp4f6, Ephx1, Fah, Fxyd1, Fxyd4, Gata2, Hadh, Hexa, LP1, Mapk3, Mdk, Ndrg2, Nherf2, Penk, Plk2, Rere, Selenop, Sfrp1, Smarcd2, Tcn2, Tgfbi (PMID 16174780)
- Akap12, Apoc1, Cpe, Cyp1b1, Ddx4, Dlx5, Enpp2, Fzd1, Gja1, Gstm5, Il18, Mgst1, Mir16-2, Mt3, Nrgn, Olfm1, Pias3, Postn, Rbp4, Ret, Scd2, Snca, Tjp1, Uchl1 (PMID 12075121)
- Acly, Adh1c, Ak4, Apoa4, Ca3, Cyp2c22, Cyp3a2, Fasn, Got1, Gpx1, Gsr, Hba-a1, Hbb-b1, Nup37, Phyh, Pklr, Slc25a25, Tymp, Ywhaz, Zfp410 (PMID 15953391)
- Abcb4, Bad, Ctsc, Ehhadh, Fads1, Gadd45a, Hp, Hpx, Ldha, Orm1, Rab5if, Ugt2b15 (PMID 16940010)
- Alas1, Cpa1, Dhcr7, Insig1, Msmo1, Pla2g1b, Slc7a8, Sqle (PMID 15901920)
- Amhr2, Bmp4, Esr1, Fgf9, Pgr, Wnt7a (PMID 16551644)
- Cacnb2, Fcer1a, Inpp5j, Ndufa5, Padi3 (PMID 15212814)
- Dhh, Ihh, Nr2f2, Ptch1 (PMID 17109907)
- App, Ca3, Cox7b (PMID 19400957)
- Cyp1a1, Gsta2, Nqo1 (PMID 23135549)
- Nr0b2, Slc10a2, Slc51a (PMID 23146761)
- Oxt, Ptgds, Slc32a1 (PMID 27571134)
- Abcc2, SLCO1A2 (PMID 27090119)
- Abcg5, Abcg8 (PMID 12963437)
- Ar, Clu (PMID 10822019)
- Pcna, Tff1 (PMID 20186393)
- Slco1a1, Slco1a4 (PMID 12507762)
- Abcg2 (PMID 27765674)
- Ace2 (PMID 32808185)
- Ccl2 (PMID 25051504)
- Cyp7a1 (PMID 16487557)
- Esr2 (PMID 12834913)
- Inhbb (PMID 28522409)
- Kiss1 (PMID 25242408)
- Rxrg (PMID 17161848)
- Scarb1 (PMID 12475377)
- Slc10a1 (PMID 12187295)
- Slc22a2 (PMID 19002567)
- Slc6a1 (PMID 15664431)
- Sptbn1 (PMID 24096037)
- Tacstd2 (PMID 30387366)
- Timp3 (PMID 15866537)

The compound affects the expression of mRNA:
- Acat2, Acsbg1, Adamts7, Aifm1, Apoc1, Aurkb, Bcat1, Bdh1, Bltp1, Bmp3, Bub1b, C3, C3ar1, Ccl2, Ccl6, Ccnb1, Ccnb2, Ccne2, Cdc20, Cdca3, Cdca8, Cdk1, Cdkn3, Cenpi, Cenpm, Cfh, Chtf18, Ckb, Cks2, Clec10a, Crabp1, Ctsk, Cuzd1, Cxcr4, Cyp51, Dab2, Depdc1, Dhcr24, Eef2k, Egr1, Elovl6, Errfi1, Fabp5, Fdps, Fgfbp1, Gpr85, Gsta3, Gstm1, Hbp1, Hmgcs1, Hmgcs2, Idi1, Igfbp6, Il4r, Inpp5a, Iqgap3, Isyna1, Kap, Kcna1, Kif18b, Kif20a, Kif2c, Klf15, Knstrn, Krt5, Ldlr, Lrp5, Ltbr, Map1lc3a, Mcm6, Melk, Mettl16, Mki67, Mmp11, Mmp7, Msmo1, Mvd, Mxd3, Ncor2, Nell1, Ngfr, Ogn, Pamr1, Pik3ip1, Plk4, Pola2, Prh1, Ptger2, Ptpro, Rrm2, RT1-Da, Snrpa, Sox4, Spc24, Spc25, Sprr1a, Spsb1, Sqle, Tacc3, Tmem140, Tmem147, Tmem97, Top2a, Trim28, Trim63, Tubb4b, Wif1 (PMID 17351261)
- Adcyap1, Alox5ap, Atp1a1, Cd24, Cd3g, Cd79b, Cdh2, Cdh6, Cdk5rap3, Col11a1, Col5a1, Col5a2, Cpe, Crybb2, Cyp2a1, Dusp6, Egln3, Fasn, Fgf9, Fkbp3, Flot1, Fosl2, Fstl1, Gabrg1, Ghrh, Ghrhr, Gnb1, Hal, Hmgb1, Hoxa1, Htr5a, Idh2, Kcnh5, Lox, Mapk14, Mcpt1, Mcpt4, Mmp2, Mrpl13, Muc1, Myl9, Nectin1, Nnt, Or10al6, P2rx3, Pcolce, Penk, Pex5, Phlpp1, Pias3, Pigr, Plpp1, Psme1, Ptgfrn, Rara, Scarb2, Scn4a, Serpine2, Serping1, Serpinh1, Slc18a2, Slc19a1, Slc6a4, Slit1, Snn, Sparc, Sult5a1, Thy1, Timp1, Tnni3, Unc50, Ywhab (PMID 16079270)
- Alcam, Aldh1a1, Arnt2, Asns, Atp1a2, Qtgal, Calcrl, Cars1, Ccn2, Cspg5, Dusp5, Edn1, Esr1, Fgfr2, Fos, Fus, Gabrp, Gdf10, Gls, Gprc5a, Hsp90b1, Hspa5, Hyou1, Ifrd1, Igfbp3, Insig1, Kat2b, Klf4, Limk2, Lrp2, Manf, Map3k1, Me1, Myc, Mycn, Ncald, Ndrg2, Nedd9, Pbld1, Pkib, Prss23, Psmd5, Ptgs1, Pvr, Rapgef3, S100a1, Sars1, Setbp1, Slc1a3, Slc1a5, Slc3a1, Slc3a2, Slc7a5, Slc8a1, Sorbs2, Stc1, Tp53inp1, Tpm1, Tspan1, Tspan2, Zfp423 (PMID 20170705)
- Aars1, Abcc5, Abcg5, Adgrl3, Akap12, Amigo2, Arf4, Cdc42ep3, Cdkn1a, Ddah2, Dnajc3, Galm, Gng11, Hadh, Hivep2, Hsd17b12, Il6r, Kcnk2, Kcns3, Kdelr2, Lepr, Map2k6, Mast2, Nt5e, Psph, Ptov1, Pxk, Rasl11b, Rbm17, Rbp1, Rtn4, Scfd1, Sec61b, Serp1, Slc15a2, Slc16a1, Slc31a1, Slc6a6, Ssr1, Sts, Tcea1, Tmed10, Tmem39a, Tmt1a, Tns2, Wars1, Yipf5, Zfp704 (PMID 26865667)
- Abcb4, Atp5f1c, Casp6, Ccl7, Ccr1, Coq3, Cox6c-ps1, Gpc2, Gsta4, Gucy1b1, Gzmk, Klrc2, Lrit1, Nat8f1, Pla2g5, Prkci, Psap, Resp18, Si, Slco1a8, Star, Taf9b (PMID 15212814)
- Ar, Ccnd1, Esr2, Fn1, Fst, Igf1, Wnt4, Wnt5a (PMID 16551644)
- Ctsc, Ehhadh, Fads1, Gadd45a, Ugt2b15 (PMID 16940010)
- Arg2, C4b, S100g (PMID 16174780)
- Scgb1a1, Sctr (PMID 15834898)
- Clu (PMID 11331651)
- Gli1 (PMID 17109907)
- Igfbp2 (PMID 12655037)
- Igfbp5 (PMID 17557909)
- Kiss1 (PMID 27395752)
- Nefh (PMID 22954530)

The compound results in decreased expression of protein:
- Ccl5, Cxcl10, Il10, Il6, Lep (PMID 25051504)
- Slco1a1, Slco1a4, Slco1b2 (PMID 12507762)
- Abcb11, Slc10a1 (PMID 12187295)
- Nr1h4, SLCO1A2 (PMID 27090119)
- Slc22a1, Slc22a2 (PMID 19002567)
- Abcc2 (PMID 16554369)
- Aqp8 (PMID 17110522)
- Atp6v1b2 (PMID 12297525)
- Cyp2c11 (PMID 11731036)
- Esr1 (PMID 11218048)
- Esr2 (PMID 14709816)
- Fabp1 (PMID 15345470)
- Pcna (PMID 20186393)
- Scarb1 (PMID 12475377)
- Star (PMID 22752971)
- Tfpi (PMID 15857755)
- Ugt2b1 (PMID 12663690)
- Vcam1 (PMID 16223672)

The compound results in increased expression of protein:
- Il1a, Il1b, Vegfa (PMID 25051504)
- Ar, Pgr (PMID 16837883)
- Ldlr, Scarb1 (PMID 12475377)
- Abcc3 (PMID 16554369)
- Abcc4 (PMID 23146761)
- Bcl2 (PMID 12857939)
- Cyp19a1 (PMID 28522409)
- Egfr (PMID 2197011)
- Entpd2 (PMID 10945241)
- Esr1 (PMID 11731036)
- Hmox1 (PMID 16926038)
- Ltf (PMID 24487097)
- Prl (PMID 1968981)
- S100g (PMID 19654335)
- Tra2b (PMID 17673517)
- Vdr (PMID 20186393)

The compound results in decreased activity of protein:
- Cebpa, Hnf1a, Nr1i2 (PMID 12507762)
- Cyp2b1 (PMID 15178696)
- Cyp2c11 (PMID 11731036)
- Cyp7a1 (PMID 11473529)
- Hmbs (PMID 10416826)
- Tfpi (PMID 15857755)
- Ugt2b1 (PMID 12663690)

The compound results in increased activity of protein:
- Entpd2 (PMID 10945241)
- Esr1 (PMID 11750080)
- Ggt1 (PMID 12071332)
- Gpt (PMID 27743861)
- Hmgcr (PMID 11473529)
- Mmp2 (PMID 15576828)
- Moxd2 (PMID 3814904)
- Oxtr (PMID 12834913)
- Urod (PMID 3945969)

The compound results in increased phosphorylation of protein:
- Acaca, Mapk1, Mapk3, Stk11 (PMID 27090119)

The compound binds to protein:
- Esr1, Esr2 (PMID 19913605)
- Afp (PMID 23013281)
- Ar (PMID 14565775)

The compound affects the localization of protein:
- Abcc2, Rdx (PMID 17681005)
- Prkaa1 (PMID 27090119)

The compound affects the activity of protein:
- Ahr (PMID 23135549)
- Cat (PMID 12856805)
- Tgfb1 (PMID 10837011)

The compound affects the expression of protein:
- Bglap (PMID 11861784)
- Pgr (PMID 11218048)

The compound results in decreased expression of:
- Esr1 (PMID 25242408)
- Lhb (PMID 25615539)

The compound results in decreased methylation of promoter:
- Bdnf (PMID 30001178)

The compound results in increased susceptibility to protein:
- Egf (PMID 2786453)

The compound results in increased stability of protein:
- Egfr (PMID 2197011)

The compound results in increased secretion of protein:
- Lhb (PMID 28522409)

The compound analog results in increased expression of protein:
- Prl (PMID 3780563)

The compound results in decreased expression of protein modified form:
- Rdx (PMID 17681005)

The compound affects the splicing of mRNA:
- Scarb1 (PMID 17673517)

The compound results in increased expression of protein modified form:
- Scarb1 (PMID 17673517)

Interactions in context:
- 4-(6-bromo-1,3-benzodioxol-5-yl)-3a,4,5,9b-3H-cyclopenta(c)quinoline inhibits the reaction [the compound results in decreased expression of ABCB11 mRNA] (PMID 27090119)
- 8-Bromo Cyclic Adenosine Monophosphate inhibits the reaction [the compound results in decreased expression of ABCB11 mRNA] (PMID 27743861)
- Chenodeoxycholic Acid inhibits the reaction [the compound results in decreased expression of ABCB11 mRNA] (PMID 27743861)
- dorsomorphin inhibits the reaction [the compound results in decreased expression of ABCB11 mRNA] (PMID 27090119)
- dorsomorphin inhibits the reaction [the compound results in decreased expression of ABCB11 protein] (PMID 27090119)
- GW 4064 inhibits the reaction [the compound results in decreased expression of ABCB11 mRNA] (PMID 27090119)
- N-(2-(4-bromocinnamylamino)ethyl)-5-isoquinolinesulfonamide inhibits the reaction [Chenodeoxycholic Acid inhibits the reaction [the compound results in decreased expression of ABCB11 mRNA]] (PMID 27743861)
- N-(2-(4-bromocinnamylamino)ethyl)-5-isoquinolinesulfonamide inhibits the reaction [Ursodeoxycholic Acid inhibits the reaction [the compound results in decreased expression of ABCB11 mRNA]] (PMID 27743861)
- NR1H4 protein inhibits the reaction [the compound results in decreased expression of ABCB11 mRNA] (PMID 27090119)
- PRKAA1 protein affects the reaction [the compound results in decreased expression of ABCB11 mRNA] (PMID 27090119)
- Ursodeoxycholic Acid inhibits the reaction [the compound results in decreased expression of ABCB11 mRNA] (PMID 27743861)
- Ursodeoxycholic Acid inhibits the reaction [the compound results in decreased expression of ABCB11 protein] (PMID 12187295)
- 8-Bromo Cyclic Adenosine Monophosphate inhibits the reaction [the compound results in decreased expression of ABCC2 mRNA] (PMID 27743861)
- Chenodeoxycholic Acid inhibits the reaction [the compound results in decreased expression of ABCC2 mRNA] (PMID 27743861)

Compound: Ethinyl Estradiol (MeSH D004997)
